Agonism, Androgen receptor leads to Increase, cell proliferation (hepatocytes)
Key event relationship 3450, AOP-Wiki
Upstream event: Agonism, Androgen receptor
Downstream event: Increase, cell proliferation (hepatocytes)

Part of:
- Androgen receptor activation leading to hepatocellular adenomas and carcinomas (in mouse and rat) (AOP 117)